Possible Homo sapiens genes, matched automatically to the figure's text: CYLD, TRAF2, TRADD, TAB2, TAB1, TLR3, FADD, MLKL

Caption: Necroptotic pathway. Necroptosis can be triggered by engagement of TNF-α to TNF receptor superfamily (e.g. TNFR, Fas, and DR4/DR5), Toll-like receptors (e.g. TLR3 and TLR4), T-cell receptors, interferon receptors, cellular metabolic and genotoxic stresses, or some anticancer compounds. RIP1–RIP3–MLKL complex, also called ‘necrosome', is a critical mediator of the necroptotic pathway that bridges the signals of upstream cell death receptors (or other receptors) and downstream executing molecules and events, such as plasma membrane permeabilization, cytosolic ATP reduction, and reactive oxygen species (ROS) burst. In TNF-α-induced necroptosis, TNF binds to the TNF receptors and engages a big complex formation called Complex I, which includes cIAP1, cIAP2, CYLD, RIP1, and TRAF2. cIAPs induce RIP1 polyubiquitination to inhibit Complex IIa in which caspase-8, FADD, and RIP1 are involved, and Complex IIb, comprising the caspase-8, FADD, RIP1, RIP3, MLKL formation, thus blocking RIP1-mediated apoptosis or necroptosis. In addition, polyubiquitinated RIP1 recruits NEMO and TAB2 that mediate NF-κB activation and MAPKs (i.e. ERK, JNK, p38) activation, respectively. Unlike the RIP1 polyubiquitination that benefit cell survival, CYLD deubiquitinates RIP1 and promotes the packaging of Complexes IIa and IIb. In the Complex IIa, activated caspase-8 cleaves and abolishes the activities of RIP1, RIP3, and CYLD, thus blocking necroptosis. However, when the cleavage of RIP1 and RIP3 is prevented by caspase-8 inhibitors (e.g., zVAD) or by the genetic deletion of caspase-8 or FADD, the Complex IIb forms and initiates necroptosis. Necroptosis can be pharmacologically inhibited by Nec-1 (RIP1 kinase inhibitor), GSK-843/-872 (RIP3 kinase inhibitor), and necrosulfonamide (NSA, MLKL inhibitor). TNFR1, TNF receptor 1; NEMO, IKK-γ; DR4/5, death receptor 4 or 5; TLRs, toll-like receptors; TCR, T-cell receptor; TAK1, transforming growth factor-β-activated kinase 1; TAB2, TAK1-binding protein 2; TRIF, Toll/IL-1 receptor domain-containing adaptor-inducing interferon-β
Paper: Cancer therapy in the necroptosis era. Z Su, et al. Cell Death Differ. 2016 May;23(5):748-756. PMC4832112, Figure 1
Pathway figure: Necroptotic pathway
